ZNF787: innate immunity interactions
Curated in InnateDB. Organism: Homo sapiens.

BMI1 interacts with ZNF787 (physical association). coimmunoprecipitation, epithelial cell, prostate gland, PMID 24457600; affinity chromatography technology, PMID 24457600